EC 4.3.3.5: 4'-demethylrebeccamycin synthase

Reaction catalysed:
- 4'-demethylrebeccamycin + H2O = dichloroarcyriaflavin A + beta-D-glucose
Other names: arcyriaflavin A N-glycosyltransferase
Comments:
- This enzyme catalyzes a step in the biosynthesis of rebeccamycin, an indolocarbazole alkaloid produced by the bacterium Lechevalieria aerocolonigenes.
- The enzyme is a glycosylase, and acts in the reverse direction to that shown.
- It has a wide substrate range, and was shown to glycosylate several substrates, including the staurosporine aglycone, EJG-III-108A, J-104303, 6-N-methyl-arcyriaflavin C and indolo-[2,3-a]-carbazole.
Class: Lyases (EC 4.-.-.-) > Carbon-nitrogen lyases (EC 4.3.-.-) > Amine-lyases (EC 4.3.3.-)
Rhea reactions: 4'-demethylrebeccamycin + H2O = dichloroarcyriaflavin A + beta-D-glucose (RHEA:27397)
Pathways recorded on its proteins:
- Alkaloid biosynthesis (1)

Swiss-Prot proteins (1 in 1 organisms):
- Lentzea aerocolonigenes (Lechevalieria aerocolonigenes) (Saccharothrix aerocolonigenes): rebG (Q8KHE4)
